Organism: Shewanella sp. (strain MR-4)

Sub-pathway: succinate from succinyl-CoA (ligase route)
Step 1 of 1: Succinate--CoA ligase [ADP-forming] subunit beta, gene sucC (Shewmr4_1637), UniProt Q0HJQ4, EC 6.2.1.5
  succinyl-CoA + ADP + phosphate => succinate + ATP + CoA [RHEA:17661]
  succinyl-CoA + GDP + phosphate => GTP + succinate + CoA [RHEA:22120]
  Cofactors: Mg(2+)
  Function: Succinyl-CoA synthetase functions in the citric acid cycle (TCA), coupling the hydrolysis of succinyl-CoA to the synthesis of either ATP or GTP and thus represents the only step of substrate-level phosphorylation in the TCA. The beta subunit provides nucleotide specificity of the enzyme and binds the substrate succinate, while the binding sites for coenzyme A and phosphate are found in the alpha subunit.
  Evidence for the pathway: by sequence model

Pathway: tricarboxylic acid cycle (carbohydrate metabolism) in Shewanella sp. (strain MR-4).
